Creation of a PHA synthesis pathway in the cytosol of an S
Engineering the Monomer Composition of Polyhydroxyalkanoates Synthesized in Saccharomyces cerevisiae. Bo Zhang, et al. Appl Environ Microbiol. 2006 Jan;72(1):536-543. PMC1352217, F4

Creation of a PHA synthesis pathway in the cytosol of an S. cerevisiae pex5 mutant. PhaC, PHA polymerase; Fox3, 3-ketoacyl-CoA thiolase; Pex7, peroxisomal signal receptor for the N-terminal signal (PTS2) of peroxisomal matrix proteins; FAS1, β subunit of fatty acid synthetase; FAS2, α subunit of fatty acid synthetase; CEM1, mitochondrial β-keto-acyl synthase; OAR1, mitochondrial 3-oxoacyl-acyl carrier protein (ACP) reductase; Pxa1/2, a heterodimeric peroxisomal ATP-binding cassette transporter complex. AcCoA, acetyl coenzyme A.

Automatic matches of the figure's words to Homo sapiens gene names (unchecked): POT1, PEX7, GPD1
